Target: KCTD5
Organism: Homo sapiens
Identifier: Q9NXV2
Protein name: BTB/POZ domain-containing protein KCTD5

Regulation collected from pathway and interaction resources:
Binding partners, no direction known: CUL3 [BioGRID, HINT; PMID 24747150, 18573101, 26334369, 28963344, 38625940]; GORASP2 [HPRD, SPIKE; PMID 16501559, 16713569]; KCTD5 [HINT, HPRD, Lit-BM-17; PMID 16501559, 18573101, 19361449, 27152988, 38625940]

Intercellular roles and location: intracellular